Relations of Homo sapiens LRPAP1 in Comparative Toxicogenomics Database, through Pathway Commons
Pathway Commons computed the links between genes from records about chemicals. Many just mean that two genes share a chemical or a treatment in the cited papers.

LRPAP1 has its expression controlled by FGF2 [PMID 37664457]; INS [PMID 28628672]; NOG [PMID 27188386].
LRPAP1 is affected by 3-isobutyl-1-methyl-7H-xanthine [PMID 28628672]; 4,4'-sulfonyldiphenol [PMID 34186270]; Arsenic Trioxide [PMID 15894607]; Bisphenol B [PMID 34186270]; FR900359 [PMID 37730182]; T-2 toxin [PMID 31863870]; all-trans-retinoic acid [PMID 15894607, 33167477]; asbestos [PMID 17297452]; benzo[a]pyrene diol epoxide I [PMID 20382639]; bisphenol A [PMID 28628672, 34186270]; bisphenol F [PMID 28628672, 34186270]; cadmium dichloride [PMID 12634122]; carbamazepine [PMID 25979313]; copper(II) sulfate [PMID 19549813]; dexamethasone [PMID 28628672]; dichromium trioxide [PMID 12634122]; diethylstilbestrol [PMID 36621641]; diuron [PMID 35967413]; dorsomorphin [PMID 27188386]; doxorubicin [PMID 25529476, 29803840]; ethanol [PMID 29432896]; ethyl methanesulfonate [PMID 23649840]; gold molecular entity [PMID 34973136]; indometacin [PMID 28628672]; ivermectin [PMID 32959892].
LRPAP1 is affected by lead diacetate [PMID 12634122]; lead(0) [PMID 22313790]; methyl methanesulfonate [PMID 23649840]; paracetamol [PMID 22230336, 33387578]; sodium arsenite [PMID 12634122]; valproic acid [PMID 23179753, 26272509, 27188386, 28001369, 29154799].